A compound

[Properties]
Formula: C22H34N2O2
Exact mass: 358.262
Mol weight: 358.5176

This compound is 3-Oxopregn-4-ene-20beta-carboxaldehyde dioxime.
KEGG compound C15106

[Cross-references]
PubChem: 17396103
ChEBI: 79625
NIKKAJI: J2.792.939G
